Ortholog: 23S rRNA pseudouridine2457 synthase
KEGG ortholog K06181
Symbol: rluE
EC: 5.4.99.20

Functional classification:
KEGG Orthology (KO) > Brite Hierarchies > Protein families: genetic information processing > Ribosome biogenesis
Enzymes > 5. Isomerases > 5.4  Intramolecular transferases > 5.4.99  Transferring other groups > 5.4.99.20  23S rRNA pseudouridine2457 synthase
Ribosome biogenesis > Prokaryotic type > rRNA modification factors > 23S rRNA modification factors

Genes in model organisms:
Escherichia coli K-12 MG1655: rluE
Pseudomonas aeruginosa PAO1: PA3968
Synechocystis sp. PCC 6803: slr0612

Cross-references:
COG: COG1187
GO: 0009982

References:
Del Campo M et al. Identification and site of action of the remaining four putative pseudouridine synthases in Escherichia coli. RNA 7:1603-15 (2001) doi:10.1017/S1355838201010184
